Biosynthesis of Macrophomene in Macrophomina phaseolina MS6

Organism: Macrophomina phaseolina MS6 (NCBI taxon 1126212)
Biosynthetic class: terpene, Triterpene
Locus: AHHD01000085.1, positions 17514-20132. Evidence linking the locus to the compound: Heterologous expression [doi:10.1038/s41586-022-04773-3]
Annotation: completeness unknown, quality high, entry pending.

Compounds
- Macrophomene: C30H48, 408.7140 Da; class Terpenoid-alkaloid; SMILES [H][C@@]12CC\C(C)=C\CC\C(C)=C\CC\C(C)=C\CC\C(C)=C\CC\C(C)=C\[C@@]1([H])C2(C)C; structure evidence: NMR [doi:10.1038/s41586-022-04773-3]; database ids chebi:192980

Genes, in cluster order
- MPH_02178 (EKG20455.1): Polyprenyl synthetase. predicted role: biosynthetic, additional

References: doi:10.1038/s41586-022-04773-3